EC 7.1.2.2: H+-transporting two-sector ATPase (BRENDA) (part 1 of 8)
Reaction: ATP + H2O + 4 H+[side 1] = ADP + phosphate + 4 H+[side 2]
Class: Translocases > Catalysing the translocation of hydrons > Linked to the hydrolysis of a nucleoside triphosphate
Synonyms: More, ATPase, V-ATPase, ATP synthase, F1-ATPase, F0F1-ATPase, H+-transporting ATPase, mitochondrial ATPase, coupling factors (F0,F1 and CF1), chloroplast ATPase, bacterial Ca2+/Mg2+ ATPase, H+-translocating ATPase, H+-ATPase, F1F0H+-ATPase, F1FO-ATPase, F1F0 ATPase, vacuolar H+-ATPase, complex V, proton-translocating ATPase, 15 kDa mediatophore protein, 32 kDa accessory protein, 59 kDa membrane-associated GTP-binding protein, A6L, ATP synthase proteolipid P1, ATP synthase proteolipid P2, ATP synthase proteolipid P3, BN59, C7-1 protein, CGI-11, Dicyclohexylcarbodiimide-binding protein, Ductin, DVA41, HATPL, HO57, Invasion protein invC, Isoform HO68, Isoform VA68, Lipid-binding protein, M40, My032 protein, Oligomycin sensitivity conferral protein, OSCP, P31, P39, Physophilin, PKIWI505, Protein bellwether, Sul-ATPase alpha, Sul-ATPase beta, SUL-ATPase epsilon, Sul-ATPase gamma, UV-inducible PU4 protein, V-ATPase 28 kDa accessory protein, V-ATPase 40 kDa accessory protein, V-ATPase 41 KDa accessory protein, V-ATPase 9.2 kDa membrane accessory protein, V-ATPase S1 accessory protein, VEG100, VEG31, Vegetative protein 100, Vegetative protein 31, VHA16K, YOPS secretion ATPase, F1, chlorpoplast ATP synthase, F1F0 ATP synthase, matpase, cf1, F0F1 ATP synthase, chloroplast ATP synthase, F0F1ATP synthase, F1FO-ATP synthase, TF1-ATPase, F1F0-ATPase, F0F1-ATP synthase, FoF1-ATP synthase, V-type ATPase/synthase, V-type H+-ATPase, membrane-associated ATPase, Sul-ATPase, vacuolar H(+)-ATPase, VHA, tonoplast H+-ATPase, mitochondrial F(1)-ATPase, V1VO ATPase, Ecto-F1Fo ATP synthase/F1 ATPase, FoF1 ATP synthase, T3SS ATPase, FoF1-ATPase, H+ FoF1-ATP synthase, H+-V-ATPase, vacuolar-type proton pumping ATPase, rotary FOF1-ATPase, mitochondrial F1F0 ATP hydrolase, photosynthetic F1-ATPase, ECF1, F1Fo ATP synthase, F1-ATP synthase, F1 ATPase, F0F1-ATP synthase alpha, proton translocating chloroplast ATP synthase, F1Fo, mitochondrial F0F1-ATP synthase, mitochondrial F1Fo-ATP synthase, AtpZ, FoF1-ATPase/synthase, FoF1, TF1, F1F0-ATP synthase, ATP synthase F1, plasma membrane vacuolar H+-ATPase, plasma membrane V-ATPase, vacuolar proton-translocating ATPase, vacuolar ATPase, FoF1 ATPase, ectopic FoF1 ATP synthase, mitochondrial FOF1 ATP synthase, F1-ATPase beta subunit, Tbeta, mitochondrial H+-ATP synthase, H+-coupled ATP synthase, TFoF1, F1-F0 ATP synthase, Fo·F1-H+-ATPase (synthase), Na+-dependent F1F0-ATP synthase, ApNa+-ATPase, rotary molecular motor, F-type proton-translocating ATPase, vacuolar-type H+-ATPase, A-ATP synthase, A1AO ATP synthase, H(+)-transporting ATP synthase, A-ATPase, H+-transporting ATP synthase, F1FO ATPase, uncB, atpB, type III secretion-associated ATPase, vacuolar-type H+-translocating ATPase, vacuolar H+-translocating ATPase, vacuolar H+-transporting adenosine triphosphatase, FoF1H+-ATPase/synthase, Vma8p, VMA8, V-pump, vacuolar-type, proton-translocating ATPase enzyme complex, Stv1p, VHA-A, vacuolar H+-pumping ATPase, vacuolar (H+)-ATPases, Vph1p, H+-ATP synthase, ATP5alpha1, ATPaseTb2, A1A0-ATP synthase, CF1-ATPase, coupling factor CF1, Spa47
BRENDA pathways: oxidative phosphorylation
KEGG pathways: Biosynthesis of secondary metabolites; Purine metabolism; Pyrimidine metabolism
MetaCyc pathways: ATP biosynthesis; UTP and CTP dephosphorylation I; pyrimidine deoxyribonucleotides biosynthesis from CTP; pyrimidine deoxyribonucleotides de novo biosynthesis I; pyrimidine deoxyribonucleotides de novo biosynthesis III; pyrimidine deoxyribonucleotides de novo biosynthesis IV

Tang, C.; Capaldi, R.A. Characterization of the interface between gamma and epsilon subunits of Escherichia coli F1-ATPase (1996), J. Biol. Chem., 271, 3018-3024.
Organisms: Escherichia coli
Substrates and products: ATP + H2O + H+/in -> ADP + phosphate + H+/out; sites around residues 70 and/or between 202 and 212 of the gamma subunit are involved in epsilon subunit binding
Inhibitors (-): NEM (modification of the Cys at position 10 with NEM or fluorescein maleimide further reduces the binding affinity of, and the maximal inhibition by the epsilon subunit)
Variants: M138C (modification of epsilon-subunit, reduced inhibition of the F1 part of the enzyme EC 3.6.3.14 by the epsilon subunit); modification of the Cys at position 10 with NEM or fluorescein maleimide further reduces the binding affinity of, and the maximal inhibition by, the epsilon subunit; S10C (modification of epsilon-subunit, reduced inhibition of the F1 part of the enzyme EC 3.6.3.14 by the epsilon subunit); S65C (modification of epsilon-subunit, increases inhibition of ECF1 by the epsilon subunit)
Stability: F1 part of the enzyme EC 3.6.3.14 treated with trypsin at pH 7.0 still binds purified epsilon subunit, while enzyme treated with the protease at pH 8.0 does not

Liang, Y.; Ackerman, S.H. Characterization of mutation in the beta subunit of the mitochondrial F1-ATPase that produce defects in enzyme catalysis and assembly (1996), J. Biol. Chem., 271, 26522-26528.
Organisms: Saccharomyces cerevisiae
Protein: ATP2 (P00830)
Substrates and products: ATP + H2O + H+/in -> ADP + phosphate + H+/out; Gly133 of beta subunit is important for structural stability, Glu222 and Arg293 are important for catalytic cooperativity
Localisation: mitochondrion
Variants: E222K (modification of beta-subunit, mutation assembles an F1 of normal size that is catalytically inactive); G133D (modification of beta-subunit, mutation correlates with an assembly-defective phenotype that is characterized by the acumulation of the F1 alpha and beta subunits in large protein aggregates); G227D (modification of beta-subunit, mutation correlates with an assembly-defective phenotype that is characterized by the acumulation of the F1 alpha and beta subunits in large protein aggregates); P179L (modification of beta subunit, mutation correlates with an assembly-defective phenotype that is characterized by the acumulation of the F1 alpha and beta subunits in large protein aggregates); R293K (modification of beta-subunit, mutation assembles an F1 of normal size that is catalytically inactive)
Cloning: ATP2 gene, coding for the beta subunit of the mitochondrial F1-ATPase

Weber, J.; Senior, A.E. Location and properties of pyrophosphate-binding sites in Escherichia coli F1-ATPase (1995), J. Biol. Chem., 270, 12653-12658.
Organisms: Escherichia coli
Substrates and products: ATP + H2O + H+/in -> ADP + phosphate + H+/out
Inhibitors (-): diphosphate (location and properties of diphosphate-binding sites)

Fillingame, R.H. Biochemistry and genetics of bacterial H+-translocating ATPase (1981), Curr. Top. Bioenerg., 11, 35-106.
Organisms: Allochromatium vinosum, Bacillus sp. PS3, Bacteria, Clostridium sp., Enterococcus faecalis, Escherichia coli, Micrococcus luteus, Mycolicibacterium phlei, Rhodospirillum rubrum
Natural substrates and products: ADP + phosphate + H+ <=> ATP + H2O (couples the H+-translocation driven by an electrochemical potential of H+ to the synthesis of ATP from ADP and phosphate. ATPase in photosynthetic bacteria and strict aerobes seems to function strictly as the ATP-synthetase of photophosphorylation or oxidative phosphorylation) [Bacteria]; ATP + phosphate + H+/in <=> ADP + phosphate + H+/out (the enzyme couples the hydrolysis of ATP to the translocation of H+ across the membrane with generation of an electrochemical potential for H+. In fermentative bacteria the ATPase functions physiologically as an ATP-utilizing, electrogenic H+ pump, the electrochemical potential of H+ generated is ultilized as a driving force for transport and mobility, in facultative anaerobes the ATPase can function physiologically in either direction, depending upon the presence or the absence of oxygen) [Bacteria]
Substrates and products: ATP + H2O + H+/in -> ADP + phosphate + H+/out [Escherichia coli, Enterococcus faecalis, Mycolicibacterium phlei, Micrococcus luteus, Rhodospirillum rubrum, Clostridium sp., Allochromatium vinosum, Bacillus sp. PS3]; ATP + H2O + H+/in <=> ADP + phosphate + H+/out (the enzyme couples the hydrolysis of ATP to the translocation of H+ across the membrane with generation of an electrochemical potential for H+. In fermentative bacteria the ATPase functions physiologically as an ATP-utilizing, electrogenic H+ pump, the electrochemical potential of H+ generated is ultilized as a driving force for transport and mobility, in facultative anaerobes the ATPase can function physiologically in either direction, depending upon the presence or the absence of oxygen) [Bacteria]
Metals and ions: Mg2+ [Escherichia coli, Enterococcus faecalis]; Mg2+ (required) [Bacteria]
Inhibitors (-): Aurovertin [Bacteria, Escherichia coli]; N,N'-dicyclohexylcarbodiimide [Bacillus sp. PS3, Enterococcus faecalis, Escherichia coli]; N,N'-dicyclohexylcarbodiimide (binds to F0) [Bacteria]; N3- [Bacteria, Escherichia coli, Micrococcus luteus]; oligomycin (binds to F0) [Bacteria]; oligomycin [Escherichia coli]; tributyltin [Bacillus sp. PS3]
Localisation: membrane [Bacteria, Escherichia coli, Enterococcus faecalis, Micrococcus luteus]
Subunits: F1 is composed of five types of subunits, F0 is composed of three types of subunits, ratio of F1 subunits: alpha3beta3gamma1delta1epsilon1, ratio of F0 subunits: chi2psi2omega10 [Escherichia coli]; the enzyme is composed of two structurally and functionally distinct sectors, F1 and F0. F1 shows ATPase activity, Fo mediates H+ translocation across the membrane [Bacteria]

Senior, A.E. The structure of mitochondrial ATPase (1973), Biochim. Biophys. Acta, 301, 249-277.
Organisms: Bos taurus, Rattus norvegicus
Natural substrates and products: ADP + phosphate + H+ <=> ATP + H2O (terminal enzyme in oxidative phosphorylation) [Bos taurus]
Substrates and products: ATP + H2O + H+/in -> ADP + phosphate + H+/out [Rattus norvegicus, Bos taurus]
Localisation: mitochondrion [Rattus norvegicus]; mitochondrion (inner membrane) [Bos taurus]
Source tissue: heart [Rattus norvegicus, Bos taurus]; liver [Rattus norvegicus]
Subunits: the whole ATPase, 468000 Da, contains one F1 sector, one oligomycin-sensitivity confering protein, and one chain each of four membrane sector subunits, F1 contains 5 tightly bound subunits [Rattus norvegicus, Bos taurus]
Molecular weight: 347000 Da (F1, sedimentation equilibrium ultracentrifugation) [Bos taurus]

Penefsky, H.S. Mitochondrial and chloroplast ATPases (1974), The Enzymes, 3rd Ed. (Boyer, P. D. , ed. ), 10, 375-429.
Organisms: Bos taurus, Euglena gracilis, Magnusiomyces magnusii, Rattus norvegicus, Saccharomyces cerevisiae, Spinacia oleracea
Substrates and products: ATP + H2O + H+/in -> ADP + phosphate + H+/out [Rattus norvegicus, Saccharomyces cerevisiae, Bos taurus, Euglena gracilis, Spinacia oleracea, Magnusiomyces magnusii]; dATP + H2O + H+/in -> dADP + phosphate + H+/out [Euglena gracilis]; GTP + H2O + H+/in -> GDP + phosphate + H+/out [Rattus norvegicus, Bos taurus, Euglena gracilis]; GTP + H2O + H+/in -> GDP + phosphate + H+/out (17% of the activity with ATP) [Spinacia oleracea]; ITP + H2O + H+/in -> IDP + phosphate + H+/out [Rattus norvegicus, Bos taurus, Euglena gracilis]; ITP + H2O + H+/in -> IDP + phosphate + H+/out (17% of the activity with ATP) [Spinacia oleracea]; UTP + H2O + H+/in -> UDP + phosphate + H+/out [Bos taurus]; UTP + H2O + H+/in -> UDP + phosphate + H+/out (3% of the activity with ATP) [Spinacia oleracea]
Metals and ions: Ca2+ (required) [Euglena gracilis, Spinacia oleracea]; Ca2+ (can replace Mg2+ or Co2+) [Bos taurus]; Co2+ (absolute requirement for a divalent metal ion, Mg2+ or Co2+) [Bos taurus]; Fe2+ (can replace Mg2+ or Co2+) [Bos taurus]; Mg2+ [Spinacia oleracea]; Mg2+ (absolute requirement for a divalent metal ion, Mg2+ or Co2+) [Bos taurus]; Mn2+ (can replace Mg2+ or Co2+) [Bos taurus]
Activators (+): 2,4-dinitrophenol (stimulates) [Saccharomyces cerevisiae]
Inhibitors (-): ADP [Bos taurus, Euglena gracilis, Rattus norvegicus, Spinacia oleracea]; Aurovertin [Bos taurus, Saccharomyces cerevisiae]; I2 [Bos taurus]; Mg2+ (0.3 mM, 50% inhibition of Ca2+-dependent activity) [Spinacia oleracea]; N,N'-dicyclohexylcarbodiimide [Bos taurus, Saccharomyces cerevisiae]; Tetranitromethane [Bos taurus]; Trypsin [Euglena gracilis]
KM: 0.097 mM for ATP [Euglena gracilis]; 0.11 mM for ATP (2-(N-morpholino)ethane sulfonic acid buffer) [Spinacia oleracea]; 0.25 mM for ATP [Saccharomyces cerevisiae]; 0.315 mM for ATP (pH 8, membrane-bound enzyme) [Bos taurus]; 0.79 mM for ATP (pH 8, soluble enzyme) [Bos taurus]
Specific activity: 100 µmol/min/mg [Bos taurus]
Localisation: chloroplast [Euglena gracilis, Spinacia oleracea]; mitochondrion [Rattus norvegicus, Saccharomyces cerevisiae, Bos taurus]
Source tissue: heart [Rattus norvegicus, Bos taurus]; liver [Rattus norvegicus]
Post-translational modification: no modification (tests for glucosamine, galactosamine and fatty acids in F1 are negative) [Bos taurus]
Subunits: subunits of F1, x * 54000 + x * 50000 + x * 33000 + x * 17000 + x * 5700, SDS-PAGE [Bos taurus]; x * 59000 + x * 56000 + x * 37000 + x * 17500 + x * 13000, SDS-PAGE [Spinacia oleracea]
Molecular weight: 5700 Da (subunits of F1, x * 54000 + x * 50000 + x * 33000 + x * 17000 + x * 5700, SDS-PAGE) [Bos taurus]; 13000 Da (x * 59000 + x * 56000 + x * 37000 + x * 17500 + x * 13000, SDS-PAGE) [Spinacia oleracea]; 17000 Da (subunits of F1, x * 54000 + x * 50000 + x * 33000 + x * 17000 + x * 5700, SDS-PAGE) [Bos taurus]; 17500 Da (x * 59000 + x * 56000 + x * 37000 + x * 17500 + x * 13000, SDS-PAGE) [Spinacia oleracea]; 33000 Da (subunits of F1, x * 54000 + x * 50000 + x * 33000 + x * 17000 + x * 5700, SDS-PAGE) [Bos taurus]; 37000 Da (x * 59000 + x * 56000 + x * 37000 + x * 17500 + x * 13000, SDS-PAGE) [Spinacia oleracea]; 50000 Da (subunits of F1, x * 54000 + x * 50000 + x * 33000 + x * 17000 + x * 5700, SDS-PAGE) [Bos taurus]; 54000 Da (subunits of F1, x * 54000 + x * 50000 + x * 33000 + x * 17000 + x * 5700, SDS-PAGE) [Bos taurus]; 56000 Da (x * 59000 + x * 56000 + x * 37000 + x * 17500 + x * 13000, SDS-PAGE) [Spinacia oleracea]; 59000 Da (x * 59000 + x * 56000 + x * 37000 + x * 17500 + x * 13000, SDS-PAGE) [Spinacia oleracea]; 325000 Da (equilibrium ultracentrifugation) [Spinacia oleracea]; 360000-384000 Da (equilibrium sedimentation) [Rattus norvegicus]
Thermal stability: dissociation of the enzyme molecule at low temperatures, protection by chloroplast lipids [Spinacia oleracea]; enzyme is stable in the cold [Euglena gracilis]; 10 °C [Euglena gracilis, Spinacia oleracea]; 10 °C (dissociation and loss of activity at low temperatures is accelerated in increasing order by I-, NO3-, Br-, Cl-, SO42-) [Bos taurus]
Storage: 22°C, 0.25 M sucrose, 2 mM EDTA, 4 mM ATP, 50 mM Tris-sulfate, pH 8, stable for several days [Bos taurus]

Criddle, R.S.; Johnston, R.F.; Stack, R.J. Mitochondrial ATPases (1979), Curr. Top. Bioenerg., 9, 89-145.
Organisms: Bos taurus, Escherichia coli, Saccharomyces cerevisiae, Schizosaccharomyces pombe
Substrates and products: ATP + H2O + H+/in -> ADP + phosphate + H+/out [Escherichia coli, Saccharomyces cerevisiae, Bos taurus, Schizosaccharomyces pombe]; other reactions catalyzed by ATPase and its components [Escherichia coli, Saccharomyces cerevisiae, Bos taurus]
Inhibitors (-): Aurovertin [Bos taurus, Escherichia coli, Saccharomyces cerevisiae]; Efrapeptin [Bos taurus, Escherichia coli, Saccharomyces cerevisiae]; Ethidium bromide [Bos taurus, Escherichia coli, Saccharomyces cerevisiae]; N,N'-dicyclohexylcarbodiimide [Bos taurus, Escherichia coli, Saccharomyces cerevisiae]; oligomycin [Bos taurus, Escherichia coli, Saccharomyces cerevisiae, Schizosaccharomyces pombe]; Trialkyltin derivatives [Bos taurus, Escherichia coli, Saccharomyces cerevisiae]; Venturicidin [Bos taurus, Escherichia coli, Saccharomyces cerevisiae]
Subunits: subunit composition [Escherichia coli, Saccharomyces cerevisiae, Bos taurus, Schizosaccharomyces pombe]

Nelson, N. Structure and function of chloroplast ATPase (1976), Biochim. Biophys. Acta, 456, 314-318.
Organisms: Euglena gracilis, Spinacia oleracea
Substrates and products: ATP + H2O + H+/in -> ADP + phosphate + H+/out [Euglena gracilis, Spinacia oleracea]; GTP + H2O + H+/in -> GDP + phosphate + H+/out [Euglena gracilis, Spinacia oleracea]; ITP + H2O + H+/in -> IDP + phosphate + H+/out [Euglena gracilis, Spinacia oleracea]
Metals and ions: Ca2+ [Euglena gracilis]; Ca2+ (trypsin-induced ATPase activity of solubilized CF1 is dependent on the presence of Ca2+) [Spinacia oleracea]; Mg2+ (ATPase activity of membrane bound CF1 is Mg2+-dependent) [Spinacia oleracea]
Activators (+): activity is latent and must be unmasked by mild proteolysis with trypsin [Spinacia oleracea]
Inhibitors (-): ADP [Euglena gracilis, Spinacia oleracea]; Hg2+ [Spinacia oleracea]; Mg2+ (0.3 mM, 50% inhibition of Ca2+-dependent activity) [Spinacia oleracea]; MnO4- [Spinacia oleracea]; SO42- [Spinacia oleracea]
Localisation: chloroplast [Euglena gracilis, Spinacia oleracea]
Subunits: x * 59000 + x * 56000 + x * 37000 + x * 17500 + x * 13000, SDS-PAGE [Spinacia oleracea]
Molecular weight: 13000 Da (x * 59000 + x * 56000 + x * 37000 + x * 17500 + x * 13000, SDS-PAGE) [Spinacia oleracea]; 17500 Da (x * 59000 + x * 56000 + x * 37000 + x * 17500 + x * 13000, SDS-PAGE) [Spinacia oleracea]; 37000 Da (x * 59000 + x * 56000 + x * 37000 + x * 17500 + x * 13000, SDS-PAGE) [Spinacia oleracea]; 56000 Da (x * 59000 + x * 56000 + x * 37000 + x * 17500 + x * 13000, SDS-PAGE) [Spinacia oleracea]; 59000 Da (x * 59000 + x * 56000 + x * 37000 + x * 17500 + x * 13000, SDS-PAGE) [Spinacia oleracea]; 325000 Da (equilibrium ultracentrifugation) [Spinacia oleracea]

Hoppe, J.; Sebald, W. The proton conducting F0-part of bacterial ATP synthases (1984), Biochim. Biophys. Acta, 768, 1-27.
Organisms: Escherichia coli
Substrates and products: ATP + H2O + H+/in -> ADP + phosphate + H+/out; structure-function relationship of the proton conductor F0
Subunits: structure-function relationship of the proton conductor F0

Sebald, W. Biogenesis of mitochondrial ATPase (1977), Biochim. Biophys. Acta, 463, 1-27.
Organisms: Bos taurus, Neurospora crassa, Rattus norvegicus, Saccharomyces cerevisiae, Schizosaccharomyces pombe
Substrates and products: ATP + H2O + H+/in -> ADP + phosphate + H+/out [Rattus norvegicus, Saccharomyces cerevisiae, Bos taurus, Neurospora crassa, Schizosaccharomyces pombe]
Inhibitors (-): oligomycin [Bos taurus, Neurospora crassa, Saccharomyces cerevisiae, Schizosaccharomyces pombe]
Localisation: mitochondrion [Rattus norvegicus, Saccharomyces cerevisiae, Bos taurus, Neurospora crassa, Schizosaccharomyces pombe]
Source tissue: heart [Rattus norvegicus, Bos taurus]
Subunits: molecular weight of the subunits, biogenesis of the enzyme depends on a close cooperation of mitochondrial and cytoplasmic synthesis [Rattus norvegicus, Saccharomyces cerevisiae, Bos taurus, Neurospora crassa, Schizosaccharomyces pombe]

Abrams, A.; Smith, J.B. Bacterial membrane ATPase (1974), The Enzymes, 3rd Ed. (Boyer, P. D. , ed. ), 10, 395-429.
Organisms: Alcaligenes faecalis, Cereibacter sphaeroides, Enterococcus faecalis, Escherichia coli, Geobacillus stearothermophilus, Micrococcus luteus, Priestia megaterium, Priestia megaterium NRLL B939
Protein: and strain KM [Priestia megaterium, Priestia megaterium NRLL B939]
Substrates and products: 2'-deoxy-ATP + H2O -> 2'-deoxy-ADP + phosphate + H+/out [Enterococcus faecalis]; ATP + H2O + H+/in -> ADP + phosphate + H+/out [Alcaligenes faecalis, Escherichia coli, Geobacillus stearothermophilus, Cereibacter sphaeroides, Priestia megaterium, Enterococcus faecalis, Micrococcus luteus, Priestia megaterium NRLL B939]; CTP + H2O + H+/in -> CDP + phosphate + H+/out (poorly hydrolyzed) [Enterococcus faecalis]; GTP + H2O + H+/in -> GDP + phosphate + H+/out [Enterococcus faecalis]; ITP + H2O + H+/in -> IDP + phosphate + H+/out [Enterococcus faecalis]; UTP + H2O + H+/in -> UDP + phosphate + H+/out (poorly hydrolyzed) [Enterococcus faecalis]
Metals and ions: Ca2+ [Geobacillus stearothermophilus]; Ca2+ (activates) [Alcaligenes faecalis, Escherichia coli, Cereibacter sphaeroides, Priestia megaterium, Enterococcus faecalis, Micrococcus luteus]; Cd2+ (activates) [Priestia megaterium]; Co2+ (activates) [Escherichia coli, Geobacillus stearothermophilus]; Mg2+ (activates) [Alcaligenes faecalis, Escherichia coli, Geobacillus stearothermophilus, Cereibacter sphaeroides, Priestia megaterium, Enterococcus faecalis, Micrococcus luteus]; Mg2+ (absolute requirement for Mg2+ or Mn2+) [Enterococcus faecalis]; Mn2+ (activates) [Escherichia coli, Geobacillus stearothermophilus, Enterococcus faecalis]; Mn2+ (absolute requirement for Mg2+ or Mn2+) [Enterococcus faecalis]; Zn2+ (activates) [Escherichia coli, Geobacillus stearothermophilus]
Inhibitors (-): ADP [Enterococcus faecalis]; Ca2+ [Escherichia coli]; CN- [Geobacillus stearothermophilus]; guanidine [Enterococcus faecalis]; Hg2+ [Escherichia coli]; I2 [Geobacillus stearothermophilus]; Mg2+ (Ca2+-activated enzyme) [Micrococcus luteus]; N,N'-dicyclohexylcarbodiimide [Enterococcus faecalis, Escherichia coli]; N3- [Escherichia coli, Geobacillus stearothermophilus, Micrococcus luteus, Priestia megaterium]; phosphate [Enterococcus faecalis, Escherichia coli]
KM: 0.6 mM for ATP [Escherichia coli]; 0.9 mM for ATP (strain NRLL B939) [Priestia megaterium]; 1 mM for ATP (strain KM) [Priestia megaterium]; 2.5 mM for ATP [Enterococcus faecalis]
kcat: 217 s-1 for ATP [Geobacillus stearothermophilus]
Localisation: membrane [Alcaligenes faecalis, Escherichia coli, Geobacillus stearothermophilus, Cereibacter sphaeroides, Priestia megaterium, Enterococcus faecalis]; membrane (exclusively internal location) [Micrococcus luteus]
Subunits: dodecamer (alpha6,beta6, 6 * 47000 + 6 * 51000, SDS-PAGE) [Enterococcus faecalis]; size of major subunits [Escherichia coli, Priestia megaterium, Enterococcus faecalis, Micrococcus luteus]
Molecular weight: 47000 Da (alpha6,beta6, 6 * 47000 + 6 * 51000, SDS-PAGE) [Enterococcus faecalis]; 51000 Da (alpha6,beta6, 6 * 47000 + 6 * 51000, SDS-PAGE) [Enterococcus faecalis]; 280000 Da (equilibrium sedimentation) [Geobacillus stearothermophilus]; 300000 Da (gel filtration) [Alcaligenes faecalis, Cereibacter sphaeroides]; 379000 Da (strain KM, sedimentation equilibrium centrifugation) [Priestia megaterium]; 385000 Da (sedimentation equilibrium analysis) [Enterococcus faecalis]; 400000 Da [Escherichia coli]
pH optimum: 6-8 [Enterococcus faecalis]; 7.5 [Micrococcus luteus]; 8-8.5 [Geobacillus stearothermophilus]; 8.1 [Cereibacter sphaeroides]; 9-9.5 [Escherichia coli]
Thermal stability: no cold lability [Geobacillus stearothermophilus]; cold lability [Escherichia coli, Priestia megaterium, Enterococcus faecalis, Micrococcus luteus]

Uyemura, S.A.; Curti, C. Steady-state kinetic properties of F0F1-ATPase: the pH effect (1992), Int. J. Biochem., 24, 1743-1748.
Organisms: Rattus norvegicus
Substrates and products: ATP + H2O + H+/in -> ADP + phosphate + H+/out; at steady-state conditions, the F0F1-ATPase hydrolyzes ATP with significant participation of two sites
KM: effect of pH on kinetic parameters
Localisation: mitochondrion
Source tissue: heart

Nelson, N. Structure and synthesis of chloroplast ATPase (1983), Methods Enzymol., 97, 510-523.
Organisms: Spinacia oleracea
Substrates and products: ATP + H2O + H+/in -> ADP + phosphate + H+/out
Storage: -70°C, stable for several months

Lo Piero, A.R.; Petrone, G. Purification and properties of the F1-ATPase from liver mitochondria of Gallus gallus (1992), Comp. Biochem. Physiol. B, 103, 235-238.
Organisms: Gallus gallus
Substrates and products: ATP + H2O + H+/in -> ADP + phosphate + H+/out (the rate of nucleotide triphosphate hydrolysis follows the decreasing order: ITP, GTP, ATP, UTP, CTP); CTP + H2O + H+/in -> CDP + phosphate + H+/out (the rate of nucleotide triphosphate hydrolysis follows the decreasing order: ITP, GTP, ATP, UTP, CTP); GTP + H2O + H+/in -> GDP + phosphate + H+/out (the rate of nucleotide triphosphate hydrolysis follows the decreasing order: ITP, GTP, ATP, UTP, CTP); ITP + H2O + H+/in -> IDP + phosphate + H+/out (enzyme shows maximal activity with ITP); UTP + H2O + H+/in -> UDP + phosphate + H+/out (the rate of nucleotide triphosphate hydrolysis follows the decreasing order: ITP, GTP, ATP, UTP, CTP)
Metals and ions: Co2+ (supports activity); Mg2+ (required); Mg2+ (supports activity); Mg2+ (Km: 0.5 mM); Mn2+ (supports activity)
Inhibitors (-): ADP; AMP-PNP; Cu2+; N,N'-dicyclohexylcarbodiimide
KM: 1 mM for ATP
Specific activity: 25.2 µmol/min/mg
Localisation: mitochondrion
Source tissue: liver
Subunits: nonamer (alpha3,beta3,tau1,delta1,epsilon1, 3 * 66000 + 3 * 60200 + 1 * 36300 + 1 * 15000 + 1 * 12000, F1 subunit, SDS-PAGE)
Molecular weight: 12000 Da (alpha3,beta3,tau1,delta1,epsilon1, 3 * 66000 + 3 * 60200 + 1 * 36300 + 1 * 15000 + 1 * 12000, F1 subunit, SDS-PAGE); 15000 Da (alpha3,beta3,tau1,delta1,epsilon1, 3 * 66000 + 3 * 60200 + 1 * 36300 + 1 * 15000 + 1 * 12000, F1 subunit, SDS-PAGE); 36300 Da (alpha3,beta3,tau1,delta1,epsilon1, 3 * 66000 + 3 * 60200 + 1 * 36300 + 1 * 15000 + 1 * 12000, F1 subunit, SDS-PAGE); 60200 Da (alpha3,beta3,tau1,delta1,epsilon1, 3 * 66000 + 3 * 60200 + 1 * 36300 + 1 * 15000 + 1 * 12000, F1 subunit, SDS-PAGE); 66000 Da (alpha3,beta3,tau1,delta1,epsilon1, 3 * 66000 + 3 * 60200 + 1 * 36300 + 1 * 15000 + 1 * 12000, F1 subunit, SDS-PAGE)

Fillingame, R.H.; Foster, D.L. Purification of F1F0 H+-ATPase from Escherichia coli (1986), Methods Enzymol., 126, 545-557.
Organisms: Escherichia coli
Substrates and products: ATP + H2O + H+/in -> ADP + phosphate + H+/out
Specific activity: 12.9-13.5 µmol/min/mg
Localisation: membrane

Lee, J.H.; Garboczi, D.N.; Thomas, P.J.; Pedersen, P.L. Mitochondrial ATP synthase. cDNA cloning, amino acid sequence, overexpression, and properties of the rat liver alpha subunit (1990), J. Biol. Chem., 265, 4664-4669.
Organisms: Rattus norvegicus
Substrates and products: ATP + H2O + H+/in -> ADP + phosphate + H+/out
Source tissue: liver
Cloning: alpha-subunit, expression in Escherichia coli

Collinson, I.R.; Runswick, M.J.; Buchanan, S.K.; Fearnley, I.M.; Skehel, J.M.; van Raaji, M.J.; Walker, J.E. F0 membrane domain of ATP synthase from bovine heart mitochondria: purification, subunit composition, and reconstitution with F1-ATPase (1994), Biochemistry, 33, 7971-7978.
Organisms: Bos taurus
Substrates and products: ATP + H2O + H+/in -> ADP + phosphate + H+/out
Localisation: mitochondrion
Source tissue: heart
Purification: F0 membrane domain

Gautheron, D.C.; Penin, F.M.; Deleage, G.; Godinot, C. Preparation of a highly coupled H+-transporting ATP synthase from pig heart mitochondria (1986), Methods Enzymol., 126, 417-427.
Organisms: Sus scrofa
Substrates and products: ATP + H2O + H+/in -> ADP + phosphate + H+/out
Localisation: mitochondrion
Source tissue: heart

Al-Shawi, M.K.; Senior, A.E. Catalytic sites of Escherichia coli F1-ATPase. Characterization of unisite catalysis at varied pH (1992), Biochemistry, 31, 878-885.
Organisms: Escherichia coli
Substrates and products: ATP + H2O + H+/in -> ADP + phosphate + H+/out
Inhibitors (-): N3- (inhibits cooperativity but not unisite catalysis in F1-ATPase)
pH range: pH-dependence of unisite and multisite catalysis

Senior, A.E. The proton-ATPase of Escherichia coli (1985), Curr. Top. Membr. Transp., 23, 35-151.
Organisms: Escherichia coli
Reaction and mechanism: ATP + H2O + 4 H+[side 1] = ADP + phosphate + 4 H+[side 2] (mechanism of proton conduction through F0, and the catalytic mechanism of F1)
Substrates and products: ATP + H2O + H+/in -> ADP + phosphate + H+/out
Localisation: membrane
Subunits: the stoichiometry of subunits in F1 is alpha3beta3gamma1delta1epsilon1, the stoichiometry of F0 subunits is not yet settled

Futai, M.; Kanazawa, H. Structure and function of proton-translocating adenosine triphosphatase (F0F1): Biochemical and molecular biological approaches (1983), Microbiol. Rev., 47, 285-312.
Organisms: Bacillus sp. PS3, Bos taurus, Escherichia coli, Mus musculus, Saccharomyces cerevisiae, Spinacia oleracea, Zea mays
Reaction and mechanism: ATP + H2O + 4 H+[side 1] = ADP + phosphate + 4 H+[side 2] (mechanism of proton conduction through F0, and the catalytic mechanism of F1) [Escherichia coli]
Substrates and products: ATP + H2O + H+/in -> ADP + phosphate + H+/out [Mus musculus, Escherichia coli, Saccharomyces cerevisiae, Bos taurus, Spinacia oleracea, Zea mays, Bacillus sp. PS3]
Inhibitors (-): N,N'-dicyclohexylcarbodiimide [Bacillus sp. PS3, Bos taurus, Escherichia coli, Saccharomyces cerevisiae]
Variants: mutation of the subunits alpha, beta, gamma and delta and epsilon, mutations of the F0 subunit [Escherichia coli]
Subunits: x * F1alpha, 55259 + x * F1beta, 50117, + x * F1gamma, 19303, + x * F1epsilon, 14914, + x * F0a, 30275, + x * F0b, 17244, + x * F0c, 8246 [Escherichia coli]

Penin, F.; Deleage, G.; Gagliardi, D.; Roux, B.; Gautheron, D.C. Interaction between delta and epsilon subunits of F1-ATPase from pig heart mitochondria. Circular dichroism and intrinsic fluorescence of purified and reconstituted deltaepsilon complex (1990), Biochemistry, 29, 9358-9364.
Organisms: Sus scrofa
Substrates and products: ATP + H2O + H+/in -> ADP + phosphate + H+/out
Localisation: mitochondrion
Source tissue: heart
Subunits: interaction between delta and epsilon subunits; the tryptophan residue, located within the N-terminal region of the epsilon subunit is involved in deltaepsilon interaction
Purification: deltaepsilon complex

Amzel, L.M.; Pedersen, P.L. Crystallization of F1 ATPase from rat liver mitochondria (1979), Methods Enzymol., 55, 333-337.
Organisms: Rattus norvegicus
Substrates and products: ATP + H2O + H+/in -> ADP + phosphate + H+/out
Localisation: mitochondrion
Source tissue: liver

Satoh, S.; Moritani, C.; Ohhashi, T.; Konishi, K.; Ikeda, M. Chloroplast ATPase in Acetabularia acetabulum: purification and characterization of chloroplast F1-ATPase (1994), Biosci. Biotechnol. Biochem., 58, 521-525.
Organisms: Acetabularia acetabulum
Substrates and products: ATP + H2O + H+/in -> ADP + phosphate + H+/out (the rate of nucleotide triphosphate hydrolysis follows the decreasing order: ATP, ITP, GTP, UTP, CTP); CTP + H2O + H+/in -> CDP + phosphate + H+/out (the rate of nucleotide triphosphate hydrolysis follows the decreasing order: ATP, ITP, GTP, UTP, CTP); GTP + H2O + H+/in -> GDP + phosphate + H+/out (the rate of nucleotide triphosphate hydrolysis follows the decreasing order: ATP, ITP, GTP, UTP, CTP); ITP + H2O + H+/in -> IDP + phosphate + H+/out (the rate of nucleotide triphosphate hydrolysis follows the decreasing order: ATP, ITP, GTP, UTP, CTP); UTP + H2O + H+/in -> UDP + phosphate + H+/out (the rate of nucleotide triphosphate hydrolysis follows the decreasing order: ATP, ITP, GTP, UTP, CTP)
Metals and ions: Ca2+ (divalent cation required, in the order of decreasing efficiency: Mg2+, Mn2+, Co2+, Zn2+, Ni2+, Ca2+); Co2+ (divalent cation required, in the order of decreasing efficiency: Mg2+, Mn2+, Co2+, Zn2+, Ni2+, Ca2+); Mg2+ (divalent cation required, in the order of decreasing efficiency: Mg2+, Mn2+, Co2+, Zn2+, Ni2+, Ca2+); Mn2+ (divalent cation required, in the order of decreasing efficiency: Mg2+, Mn2+, Co2+, Zn2+, Ni2+, Ca2+); Ni2+ (divalent cation required, in the order of decreasing efficiency: Mg2+, Mn2+, Co2+, Zn2+, Ni2+, Ca2+); Zn2+ (divalent cation required, in the order of decreasing efficiency: Mg2+, Mn2+, Co2+, Zn2+, Ni2+, Ca2+)
Inhibitors (-): N3-; NO3-; SCN-
KM: 0.2 mM for ATP
Specific activity: 4.1 µmol/min/mg
Localisation: chloroplast
Subunits: x * alpha, 52000-53000 + x * beta, 51000 + x * gamma, 40000, SDS-PAGE
pH optimum: 7.5